Automatic matches of the figure's words to Homo sapiens gene names (unchecked): APRT, MFAP1, NT5C2, IMPA1, BRAP, EMP2

Caption: Purine degradation and urate metabolism pathway. The circled metabolites were decreased in the seminal fluid of males treated with the CUB antibiotic protocol regimen. Purines require glutamic acid for their original synthesis.
Paper: Seminal fluid metabolome and epididymal changes after antibiotic treatment in mice. Cheryl S Rosenfeld, et al. Reproduction. 2018 Jul;156(1):1-10. PMC6668019, F5
Pathway figure: Purine degradation and urate metabolism pathway
